Relations of Homo sapiens F5 in PhosphoSitePlus, through Pathway Commons

F5 has its phosphorylation controlled by CSNK2A1 [PMID 9525959, 14594814].